RHEA:88375: an (E)-alkyltyrazolone = an (Z)-alkyltyrazolone

Left side:
- an (E)-alkyltyrazolone: CHEBI:747654; formula C10H6NO3R, charge 0
Right side:
- an (Z)-alkyltyrazolone: CHEBI:747657; formula C10H6NO3R, charge 0
Status: approved, chemically balanced.
Cross-references: MetaCyc RXN-25790
Comment: This reaction can occur spontaneously
General form of 9 reaction(s):
- (E)-hexyltyrazolone = (Z)-hexyltyrazolone (RHEA:88983)
- (E)-heptyltyrazolone = (Z)-heptyltyrazolone (RHEA:88987)
- (E)-octyltyrazolone = (Z)-octyltyrazolone (RHEA:88991)
- (E)-nonyltyrazolone = (Z)-nonyltyrazolone (RHEA:88995)
- (E)-decyltyrazolone = (Z)-decyltyrazolone (RHEA:88999)
- (E)-undecyltyrazolone = (Z)-undecyltyrazolone (RHEA:89003)
- (E)-[(4Z)-undecenyl]tyrazolone = (Z)-[(4Z)-undecenyl]tyrazolone (RHEA:89007)
- (E)-dodecyltyrazolone = (Z)-dodecyltyrazolone (RHEA:89011)
- (E)-tridecyltyrazolone = (Z)-tridecyltyrazolone (RHEA:89015)

Literature: PMID:37328106, PMID:34099916
